MNXR177355: RXN-8925.c

Reaction: an aminated amino group donor (MNXM4466) + vanillin (MNXM754) = vanillylamine (MNXM6475) + a deaminated amine donor
Not balanced or not checked.
EC numbers: 2.6.1.-

The same reaction in each source database:
- ModelSEED rxn25237 (RXN-8925.c): Vanillin + Aminated-Amine-Donors = Vanillylamine + Deaminated-Amine-Donors
